INPP5E: pathway-derived functional interactions
Reactome functional interaction network. Organism: Homo sapiens.

- INPP5E is functionally linked, without direction, to [same complex, shared input] ARL13B, PDE6D.